gap junction
Organism: Homo sapiens
Source: OmniPath, functional category of intercellular communication

Members (32):
CALB2, CCN3, DBN1, DSC1, GJA1, GJA10, GJA3, GJA4, GJA5, GJA8, GJA9, GJB1, GJB2, GJB3, GJB4, GJB5, GJB6, GJB7, GJC1, GJC2, GJC3, GJD2, GJD3, GJD4, GJE1, MIP, PANX1, PANX2, PANX3, SGSM3, SPECC1L, TJP1